Defective amino acid transport by SLC7A7 causes lysinuric protein intolerance (LPI)

Organism: Homo sapiens
Source: Reactome R-HSA-5660862

Parent pathway: SLC transporter disorders

SLC7A7 encodes the y+L amino acid transporter 1 (y+LAT1). As a heterodimer with SLC3A2 in the plasma membrane, SLC7A7 mediates the exchange of arginine (L-Arg) for leucine (L-Leu) and a sodium ion (Na+). The physiological concentrations of arginine and leucine are expected to favor arginine export (Schweikhard & Ziegler 2012). Defects in SLC7A7 can cause Lysinuric protein intolerance (LPI; MIM:222700), a metabolic disorder characterised by decreased cationic amino acid (CAA) transport at the basolateral membrane of epithelial cells in the intestine and kidney, increased renal excretion of CAA and orotic aciduria. There is extreme variability clinically but typical symptoms include refusal to feed, vomiting and consequent failure to thrive. Hepatosplenomegaly, hematological anomalies and neurological involvement are recurrent clinical features (Sperandeo et al. 2008, Sebastio et al. 2011).
References, PMID: 21308987, 17764084, 23177982

Steps:

(1) Defective SLC7A7 does not exchange L-Arg for L-Leu, Na+ across the plasma membrane
SLC7A7 encodes the y+L amino acid transporter 1 (y+LAT1). As a heterodimer with SLC3A2 in the plasma membrane, SLC7A7 mediates the exchange of arginine (L-Arg) for leucine (L-Leu) and a sodium ion (Na+). The physiological concentrations of arginine and leucine are expected to favor arginine export. Defects in SLC7A7 can cause Lysinuric protein intolerance (LPI; MIM:222700), a metabolic disorder characterised by decreased cationic amino acid (CAA) transport at the basolateral membrane of epithelial cells in the intestine and kidney, increased renal excretion of CAA and orotic aciduria. Mutations in SLC7A7 that can cause LPI include M50K, T188I, L334R, W242*, Y457* and T299Ifs*10 (Sperandeo et al. 2005, Torrents et al. 1999, Sperandeo et al. 2000, Borgani et al. 1999).
Failed reaction: it does not take place, and no products form. Normal inputs: Na+ [extracellular region] + L-Arg [cytosol] + L-Leu [extracellular region]
Defective catalyst: SLC3A2:SLC7A7 mutants [plasma membrane], lacking its normal amino acid transmembrane transporter activity
Where:
  L-Arg = L-argininium(1+)
  L-Leu = L-leucine zwitterion
  SLC3A2:SLC7A7 mutants = complex of SLC3A2, SLC7A7 mutants
  SLC7A7 mutants = any of SLC7A7 L334R, SLC7A7 M50K, SLC7A7 T188I, SLC7A7 T299Ifs*10, SLC7A7 W242*, SLC7A7 Y457*
  SLC7A7 T299Ifs*10: with Replacement of residues 299 to 307
References, PMID: 10080183, 15776427, 10631139, 10080182

Members (2): SLC3A2, SLC7A7